MNXR149904: glycoprotein-phosphatidylinositol phosphatidohydrolase

Reaction: a 6-(alpha-D-glucosaminyl)-1-(1,2-diacyl-sn-glycero-3-phospho)-1D-myo-inositol (MNXM1103956) + H(+) (MNXM1) + H2O (WATER) = Phosphatidate (MNXM1107826) + 6-(alpha-D-glucosaminyl)-1D-myo-inositol (MNXM4408)
Mass and charge balanced.
Compounds:
- a 6-(alpha-D-glucosaminyl)-1-(1,2-diacyl-sn-glycero-3-phospho)-1D-myo-inositol (MNXM1103956; chebi:57997), C17H28NO17P*2, charge 0, SMILES [*]C(=O)OC[C@H](COP(=O)([O-])O[C@@H]1[C@H](O)[C@H](O)[C@@H](O)[C@H](O)[C@H]1O[C@H]1O[C@H](CO)[C@@H](O)[C@H](O)[C@H]1[NH3+])OC([*])=O
- H(+) (MNXM1; mnx:PROTON), H, charge 1, SMILES [H+]
- H2O (WATER; mnx:WATER), H2O, charge 0, SMILES [H]O[H]
- Phosphatidate (MNXM1107826; keggC:C00416), C5H7O8P*2, charge 0, SMILES [*]C(=O)OCC(COP(=O)(O)O)OC([*])=O
- 6-(alpha-D-glucosaminyl)-1D-myo-inositol (MNXM4408; chebi:58700), C12H24NO10, charge 1, SMILES [NH3+][C@H]1[C@@H](O[C@H]2[C@H](O)[C@H](O)[C@H](O)[C@@H](O)[C@@H]2O)O[C@H](CO)[C@@H](O)[C@@H]1O
EC numbers: 3.1.4.50 (glycosylphosphatidylinositol phospholipase D)

The same reaction in each source database:
- KEGG R07398 (glycoprotein-phosphatidylinositol phosphatidohydrolase): 6-(alpha-D-Glucosaminyl)-1-phosphatidyl-1D-myo-inositol + H2O <=> 6-(alpha-D-Glucosaminyl)-1D-myo-inositol + Phosphatidate
